# Fucose-1-phosphate guanylyltransferase (FPGT, UniProt O14772)

Organism: Homo sapiens
EC: 2.7.7.30

## Function
Catalyzes the formation of GDP-L-fucose from GTP and L-fucose-1-phosphate. Functions as a salvage pathway to reutilize L-fucose arising from the turnover of glycoproteins and glycolipids.

## Reactions catalysed
Fucose 1-phosphate + Guanosine triphosphate <=> GDP-L-fucose + Pyrophosphate